NrtR regulon
Lactobacillus fermentum IFO 3956, RegPrecise 3

Biological process: NAD biosynthesis
Effector: Adenosine diphosphate ribose
Regulator family: NrtR
Regulator locus tag: LAF_1389
Regulog: NrtR - Lactobacillaceae
Regulator type: Transcription factor
Size: 2 genes in 1 operons
Method: comparative genomics reconstruction; positions are relative to the first gene's start codon

Regulated operons:
- pncA-pncB. Site: TTTAGGTATTTTTTACTTTAA at -54 (score 6). Genes: pncA (LAF_1390): Nicotinamidase (EC 3.5.1.19); pncB (LAF_1391): Nicotinate phosphoribosyltransferase (EC 2.4.2.11).
